EC 3.1.4.59: cyclic-di-AMP phosphodiesterase

Reaction catalysed:
- 3',3'-c-di-AMP + H2O = 5'-O-phosphonoadenylyl-(3'->5')-adenosine + H(+)
Comments:
- The enzyme, described from Gram-positive bacteria, degrades the second messenger cyclic di-3',5'-adenylate.
- It is a membrane-bound protein that contains a cytoplasmic facing Per-Arnt-Sim (PAS) domain, a modified GGDEF domain, and a DHH/DHHA1 domain, which confers the phosphodiesterase activity.
- Activity requires Mn(2+) and is inhibited by pApA.
Class: Hydrolases (EC 3.-.-.-) > Acting on ester bonds (EC 3.1.-.-) > Phosphoric diester hydrolases (EC 3.1.4.-)
Rhea reactions: 3',3'-c-di-AMP + H2O = 5'-O-phosphonoadenylyl-(3'->5')-adenosine + H(+) (RHEA:54420)
Cofactors recorded on its proteins: Mn(2+) (5), heme b (3), Mg(2+) (1)

Swiss-Prot proteins (5 in 3 organisms):
- Bacillus subtilis (strain 168): gdpP (P37484), pgpH (P46344)
- Geobacillus thermodenitrificans (strain NG80-2): gdpP (A4ITV2)
- Listeria monocytogenes serotype 1/2a (strain 10403S): pdeA (A0A0H3GCG4), pgpH (A0A0H3GGY3)
